A drug

## Properties
- Formula: C6H5O7. 3H2O. Fe
- Exact mass: 298.9702
- Mol weight: 298.99

## Efficacy
- Anti-anemic, Antihyperphosphatemic, Supplement (iron)

## Interactions
- Drug interaction

## Class
- Blood modifier agent
- DG01694  Iron preparation

The drug described above: Ferric citrate hydrate (JAN)
KEGG drug D09993
Also called: Ferric citrate trihydrate; Riona (TN)

## Classification
- Anatomical Therapeutic Chemical (ATC) classification > V VARIOUS > V03 ALL OTHER THERAPEUTIC PRODUCTS > V03A ALL OTHER THERAPEUTIC PRODUCTS > V03AE Drugs for treatment of hyperkalemia and hyperphosphatemia > V03AE08 Ferric citrate
- USP drug classification > Electrolytes/Minerals/Metals/Vitamins > Phosphate Binders > Ferric citrate
- Therapeutic category of drugs in Japan > 2  Agents affecting individual organs > 21  Cardiovascular agents > 219  Miscellaneous > 2190  Miscellaneous
- Drug groups > Blood modifier agent > DG01694  Iron preparation > DG01859  Ferric citrate
- New drug approvals in Europe [br08329.html] > European public assessment reports (EPAR) authorised medicine
- New drug approvals in Japan [br08318.html] > Drugs with new active ingredients

## Comment
- Therapeutic category: 2190
- ATC code: V03AE08
- Chemical structure group: DG01859
- Product (DG01859): D09993<JP> D10705<US>

## Cross-references
- CAS: 17217-76-4
- PubChem: 135626714
- LigandBox: D09993
